MAGOH: innate immunity interactions
Curated in InnateDB. Organism: Homo sapiens.

- BMI1 physically associates with MAGOH (physical association). coimmunoprecipitation, epithelial cell, prostate gland, PMID 24457600
- RNF2 (RING1B) physically associates with MAGOH (physical association). coimmunoprecipitation, epithelial cell, prostate gland, PMID 24457600